Organism: Mus musculus
Source: miRTarBase
Content: experimentally tested microRNA to target interactions; genes are those of the organism named

Weak evidence from HITS-CLIP, PMID 19536157 (2):
- Zzz3 (zinc finger, ZZ domain containing 3)
- Steap2 (six transmembrane epithelial antigen of prostate 2)

Weak evidence from HITS-CLIP, PMID 21258322 (3):
Armc2 Egln2 Atp6v1e2

Weak evidence from HITS-CLIP, PMID 23142080 (5):
- Rab2b (RAB2B, member RAS oncogene family)
- Dlgap1 (DLG associated protein 1)
- Dtna (dystrobrevin alpha)
- EU599041 (expressed sequence EU599041)
- Slc38a9 (solute carrier family 38, member 9)

Weak evidence from HITS-CLIP, PMID 23597149 (2):
- Mterf4 (mitochondrial transcription termination factor 4)
- Atp5mc3 (ATP synthase membrane subunit c locus 3)

Weak evidence from HITS-CLIP, PMID 25083871 (5):
Cdc14a, Hecw1, Tmem178b, Ybey, Zfp26

microRNA: mmu-miR-425-5p
